MNXR205145: reaction in the MetaNetX namespace

Reaction: 1D-myo-inositol 1-phosphate + 1,2-Diacylglycerol-Ld-Pi-Pool + H(+) = 1-phosphatidyl-1D-myo-inositol(1-) + H2O
Mass and charge balanced.
Compounds:
- 1D-myo-inositol 1-phosphate (MNXM1364687; chebi:58433), C6H11O9P, charge -2, SMILES O=P([O-])([O-])O[C@@H]1[C@H](O)[C@H](O)[C@@H](O)[C@H](O)[C@H]1O
- 1,2-Diacylglycerol-Ld-Pi-Pool (MNXM1563670; vmhM:HC02059), C5H6O5*2, charge 0, SMILES [*]C(=O)OC[C@H](CO)OC([*])=O
- H(+) (MNXM1; mnx:PROTON), H, charge 1, SMILES [H+]
- 1-phosphatidyl-1D-myo-inositol(1-) (MNXM1564054; vmhM:pail_hs), C11H16O13P*2, charge -1, SMILES [*]C(=O)OC[C@H](COP(=O)([O-])O[C@@H]1[C@H](O)[C@H](O)[C@@H](O)[C@H](O)[C@H]1O)OC([*])=O
- H2O (WATER; mnx:WATER), H2O, charge 0, SMILES [H]O[H]

The same reaction in each source database:
- VMH HMR_0663: Water + 1-phosphatidyl-1D-myo-inositol(1-) => h + 1D-myo-inositol 1-phosphate(2-) + 1,2-Diacylglycerol-Ld-Pi-Pool
